Organism: Homo sapiens

Regulation collected from pathway and interaction resources:
MYC (Myc proto-oncogene protein) induces transcription of [this gene product] [ENCODE-proximal, Pavlidis2021; PMID 18628958]
Small molecules without a cited paper, each acts on [this gene product]: 135410875, 5311, 5352062, 6918638, 6918837 [CancerDrugsDB]
Binding partners, no direction known: [this gene product] [HINT, HPRD; PMID 12450384, 12755606, 20631005]

Intercellular roles and location: intracellular, receptor

Target: GART
Identifier: P22102
Protein name: Trifunctional purine biosynthetic protein adenosine-3